Type: synthetic organic

Targets:
D1 receptor [DRD1] (agonist, full agonist; pKi 5.3-6.4; human; PMID 12388666, 1826762)
D5 receptor [DRD5] (agonist, full agonist; pKi 6.0; human; PMID 1826762)

Ligand: (+)-ADTN